Relations of Homo sapiens CDK10 in Comparative Toxicogenomics Database, through Pathway Commons

CDK10 is affected by (-)-citrinin [PMID 30428381]; 17beta-estradiol [PMID 21826169]; FR900359 [PMID 37730182]; Resveratrol [PMID 23557933]; Selenium [PMID 19244175]; Vincristine [PMID 23649840]; Vitamin E [PMID 19244175]; acrylamide [PMID 32763439]; aldehyde [PMID 25014914]; all-trans-retinoic acid [PMID 15498508]; benzo[a]pyrene [PMID 27901495]; bis(2-ethylhexyl) phthalate [PMID 31163220]; bisphenol A [PMID 21786754, 21826169]; butan-1-ol [PMID 29432896]; butanal [PMID 26079696]; diethylstilbestrol [PMID 15766595]; doxorubicin [PMID 16404146, 29803840]; fonofos [PMID 22847954]; fulvestrant [PMID 31601247]; hydrogen peroxide [PMID 12419474]; kojic acid [PMID 16595896]; nickel sulfate [PMID 22714537]; ochratoxin A [PMID 30428381]; paracetamol [PMID 22230336]; parathion [PMID 22847954].
CDK10 is affected by pentanal [PMID 26079696]; potassium chromate [PMID 22714537]; propanal [PMID 26079696]; quercetin [PMID 30152185]; sunitinib [PMID 31533062]; tamibarotene [PMID 15498508]; terbufos [PMID 22847954]; tert-butyl hydroperoxide [PMID 12419474]; trichostatin A [PMID 28542535]; tris(2-butoxyethyl) phosphate [PMID 29024780]; urethane [PMID 28818685]; valproic acid [PMID 29154799].